Curated chemical-gene interactions, Comparative Toxicogenomics Database
Organism: Rattus norvegicus

Interactions in context:
- the compound inhibits the reaction [Capsaicin results in increased activity of TRPV1 protein] (PMID 19537933)

Compound: MCS-18 (MeSH C534850)
